A KEGG ortholog group

Functional classification:
KEGG Orthology (KO) > Brite Hierarchies > Protein families: genetic information processing > Transcription factors
Transcription factors > Prokaryotic type > Helix-turn-helix > TetR/AcrR family

The ortholog described above: TetR/AcrR family transcriptional regulator, fatty acid metabolism regulator protein
KEGG ortholog K13770
Symbol: ysiA, fadR

Genes in model organisms:
Bacillus subtilis subsp. subtilis 168: fadR

Cross-references:
COG: COG1309

References:
Matsuoka H et al. Organization and function of the YsiA regulon of Bacillus subtilis involved in fatty acid degradation. J Biol Chem 282:5180-94 (2007) PMID:17189250
